Reaction class: Z-Z:*-Z:C1b-C1b
KEGG reaction class RC01242 (atom-type changes at the reaction centre, the different atoms and the matched atoms)

[Substrate-product pairs]
* L-Selenocysteine / Selenocystine
* Selenohomocysteine / Selenohomocystine

[Reactions]
* 2 L-Selenocysteine <=> Selenocystine (R04932)
* 2 Selenohomocysteine <=> Selenohomocystine (R04943)
